Putrescine biosynthesis via L-ornithine pathway: steps and enzymes across species

Class: Amine and polyamine biosynthesis. Curated in 28 organisms.

Sub-pathway: putrescine from L-ornithine
Step 1 of 1:
- Ornithine decarboxylase (EC 4.1.1.17), 20 proteins: L-ornithine + H(+) = putrescine + CO2
- Ornithine decarboxylase 1 (EC 4.1.1.17), 2 proteins: L-ornithine + H(+) = putrescine + CO2
- Lysine/ornithine decarboxylase (EC 4.1.1.17, 4.1.1.18), 1 protein: L-lysine + H(+) = cadaverine + CO2; L-ornithine + H(+) = putrescine + CO2
- Ornithine decarboxylase 2 (EC 4.1.1.17), 1 protein: L-ornithine + H(+) = putrescine + CO2
- Probable ornithine decarboxylase (EC 4.1.1.17), 1 protein: L-ornithine + H(+) = putrescine + CO2
- Constitutive ornithine decarboxylase (EC 4.1.1.17), 1 protein: L-ornithine + H(+) = putrescine + CO2
- Inducible ornithine decarboxylase (EC 4.1.1.17), 1 protein: L-ornithine + H(+) = putrescine + CO2
- Ornithine decarboxylase 1A, chloroplastic (EC 4.1.1.17), 1 protein: L-ornithine + H(+) = putrescine + CO2
- Ornithine decarboxylase 1B, chloroplastic (EC 4.1.1.17), 1 protein: L-ornithine + H(+) = putrescine + CO2
- Ornithine decarboxylase, chloroplastic (EC 4.1.1.17), 1 protein: L-ornithine + H(+) = putrescine + CO2
- Ornithine decarboxylase, chloroplastic (EC 4.1.1.17, 4.1.1.18), 1 protein: L-lysine + H(+) = cadaverine + CO2; L-ornithine + H(+) = putrescine + CO2
